Heme O biosynthesis in Aeromonas salmonicida (strain A449)

Class: Porphyrin-containing compound metabolism

Sub-pathway: heme O from protoheme
Step 1 of 1: Protoheme IX farnesyltransferase, gene cyoE (ASA_2957), UniProt A4SPY8, EC 2.5.1.141
  heme b + (2E,6E)-farnesyl diphosphate + H2O = Fe(II)-heme o + diphosphate [RHEA:28070]
  Location: Cell inner membrane; Multi-pass membrane protein
  Evidence for the pathway: by sequence model
